Complex: Decapping Enzyme Complex
Organism: Saccharomyces cerevisiae S288C
Source: CYC2008 curated catalogue

Subunits:
1. DCP1
2. DCP2

Method: Affinity Capture-Western
References: PMID 10508173